Pathway: NAD(+) biosynthesis
Organism: Dictyoglomus turgidum (strain DSM 6724 / Z-1310)

Class: Cofactor biosynthesis

Sub-pathway: deamido-NAD(+) from nicotinate D-ribonucleotide
Step 1 of 1: Probable nicotinate-nucleotide adenylyltransferase, gene nadD (Dtur_1278), UniProt B8E0B1, EC 2.7.7.18
  nicotinate beta-D-ribonucleotide + ATP + H(+) = deamido-NAD(+) + diphosphate [RHEA:22860]
  Evidence for the pathway: by sequence model
